Occurrence, Cytoplasmic vacuolization (hepatocyte)
Key event 833, AOP-Wiki

Level of organisation: Cellular
Cell type: hepatocyte
Component: process autophagic cell death (GO:0048102), action occurrence
Upstream events: Damage, Lipid bilayer; Disturbance, Lysosomal function; Increase, Mitochondrial dysfunction
Downstream events: Induction, Microvesicular fat; Formation, Mallory body

Part of:
- Phospholipase A2 (LPLA2) inhibitors leading to hepatotoxicity (AOP 130, as key event)